OAR1, 3-oxoacyl-[acyl-carrier-protein] reductase (NADPH) (Saccharomyces cerevisiae S288c)
============================================================

Lipid-related gene in the LIPID MAPS Proteome Database (LMP007291). Gene ID 853810. UniProt P35731.

Synonyms: -
Alternate names: 3-oxoacyl-[acyl-carrier-protein] reductase (NADPH)
EC Number: 1.1.1.100
Catalytic Activity: (3R)-3-hydroxyacyl-[acyl-carrier-protein] + NADP(+) = 3-oxoacyl-[acyl-carrier-protein] + NADPH.
Function: Involved in biosynthesis of fatty acids in mitochondria. {ECO:0000250}.
Pathway: Lipid metabolism; fatty acid biosynthesis.
Similarity: Belongs to the short-chain dehydrogenases/reductases (SDR) family. {ECO:0000305}.
Subcellular Location: Mitochondrion {ECO:0000269 PubMed:14562095}.
BioCyc pathways: octanoyl-ACP biosynthesis (mitochondria)
GO function: 3-oxoacyl-[acyl-carrier-protein] reductase (NADPH) activity (IDA)
GO process: aerobic respiration (IMP); fatty acid biosynthetic process (IEA); fatty acid metabolic process (IMP)
GO component: mitochondrion (IMP)
Domains: Glucose/ribitol dehydrogenase; NAD(P)-binding domain; Short-chain dehydrogenase/reductase SDR; Short-chain dehydrogenase/reductase, conserved site